Fructose metabolism in Mus musculus (Mouse)

Class: Carbohydrate metabolism

Member: Fructose-bisphosphate aldolase B, gene Aldob, UniProt Q91Y97, EC 4.1.2.13
  beta-D-fructose 1,6-bisphosphate <=> D-glyceraldehyde 3-phosphate + dihydroxyacetone phosphate [RHEA:14729] PMID:25637246
  beta-D-fructose 1-phosphate <=> D-glyceraldehyde + dihydroxyacetone phosphate [RHEA:30851] PMID:25637246
  Location: Cytoplasm, cytosol. Cytoplasm, cytoskeleton, microtubule organizing center, centrosome, centriolar satellite
  Function: Catalyzes the aldol cleavage of fructose 1,6-biphosphate to form two triosephosphates dihydroxyacetone phosphate and D-glyceraldehyde 3-phosphate in glycolysis as well as the reverse stereospecific aldol addition reaction in gluconeogenesis. In fructolysis, metabolizes fructose 1-phosphate derived from the phosphorylation of dietary fructose by fructokinase into dihydroxyacetone phosphate and D-glyceraldehyde (PubMed:25637246). Acts as an adapter independently of its enzymatic activity, exerts a tumor suppressor role by stabilizing the ternary complex with G6PD and TP53 to inhibit G6PD activity and keep oxidative pentose phosphate metabolism in check (PubMed:35122041).
  Evidence for the pathway: experimental (PMID:25637246)
Member: Ketohexokinase, gene Khk, UniProt P97328, EC 2.7.1.3
  beta-D-fructose + ATP = beta-D-fructose 1-phosphate + ADP + H(+) [RHEA:18145]
  Regulation: Requires potassium. Inhibition by ADP (By similarity).
